Relations of Homo sapiens UBE2CP5 in Comparative Toxicogenomics Database, through Pathway Commons

UBE2CP5 is affected by Lactic Acid [PMID 30851411].